E2-ERB signaling in GnRH neurons at proestrus afternoon and its proposed action on presynaptic GABA and glutamate release
Estradiol Increases Glutamate and GABA Neurotransmission into GnRH Neurons via Retrograde NO-Signaling in Proestrous Mice during the Positive Estradiol Feedback Period. Imre Farkas, et al. eNeuro. 2018 Jul-Aug;5(4):ENEURO.0057-18.2018. PMC6073979, Figure 7

Schematic illustration of E2-ERβ signaling in GnRH neurons at proestrus afternoon and its proposed action on presynaptic GABA and glutamate release. E2 activates the phosphorylation of neuronal NO synthase (nNOS) via ERβ and the Src/PI3K/Akt signal transduction pathway resulting in increased NO production. NO then binds to its receptor, sGC, which is present in both GABAergic and glutamatergic afferent boutons of GnRH neurons. The process increases the release of GABA and glutamate that facilitates the activity of GnRH neurons via GABAA-R and AMPA/kainate-R.
